Reaction: dTDP-2-deoxy-beta-L-fucose:aclacinomycin-T 2-deoxy-alpha-L-fucosyltransferase
KEGG reaction R09332

[Equation]
Aclacinomycin T + dTDP-2-deoxy-beta-L-fucose <=> Aclacinomycin S + dTDP

[Compounds]
  dTDP (C00363, C10H16N2O11P2)
  Aclacinomycin T (C18634, C30H35NO10)
  Aclacinomycin S (C18635, C36H45NO13)
  dTDP-2-deoxy-beta-L-fucose (C18636, C16H26N2O14P2)

[Substrate-product pairs]
  dTDP / dTDP-2-deoxy-beta-L-fucose (RC00005)
  Aclacinomycin T / Aclacinomycin S (RC00049)

[Pathways]
  Biosynthesis of type II polyketide products (map01057)
  Biosynthesis of secondary metabolites (map01110)

[Enzymes]
  aclacinomycin-T 2-deoxy-L-fucose transferase (EC 2.4.1.327)

[Orthologs]
  aclacinomycin-T 2-deoxy-L-fucose transferase (aknK, K15948)

[Cross-references]
  RHEA: 41571
